Candidate Homo sapiens genes, from OCR of the figure and alias matching: HCRTR2, NEGR1, SIRT3, AACS, SIRT2, SIRT6, NOLC1, SIRT7, TBX15, SIRT1

Caption: Dynamic interaction network of sirtuins. A sirtuin interaction network was generated via Ingenuity Pathway Analysis (QIAGEN) to highlight how sirtuins interact among themselves. Molecular interactions are denoted by arrows with solid lines showing robust correlation and dashed lines showing less frequent correlations. In addition to SIRTs 1–7, several other proteins have also appeared as mediators in the sirtuin network (indicated with uncolored background). Blunt-ended lines indicate protein/protein interactions and arrowed lines indicate that one is affecting the expression of other. The interactions among sirtuins are denoted with blue lines. The illustration shows that sirtuins closely interact with each other, either directly or through very few intermediaries. This network suggests that the network of ARS molecules may be impacted by more than one sirtuin, and that understanding the interplay between sirtuins is crucial to understand sirtuin-mediated redox homeostasis. AACS, acetyl-CoA synthetase.
Paper: The Role of Sirtuins in Antioxidant and Redox Signaling. Chandra K. Singh, et al. Antioxid Redox Signal. 2018 Mar 10;28(8):643-661. PMC5824489, F3
Pathway figure: Sirtuins in Antioxidant and Redox Signaling
